MNXR105403: Facilitated diffusion

Reaction: L-proline (MNXM114) [side 1] + L-glutamate (MNXM741173) [side 2] = L-proline (MNXM114) [side 2] + L-glutamate (MNXM741173) [side 1]
Mass and charge balanced. Transport between compartments.

The same reaction in each source database:
- BiGG r0911 (Facilitated diffusion): L-Glutamate [cytosol] + L-Proline [mitochondrion] = L-Proline [cytosol] + L-Glutamate [mitochondrion]
- ModelSEED rxn32502 (TR_met1061_c_m_met850_m_c): L-Glutamate [outside] + L-Proline [inside] = L-Glutamate [inside] + L-Proline [outside]
- VMH r0911: L-glutamate [mitochondrion] + L-proline [cytosol] => L-glutamate [cytosol] + L-proline [mitochondrion]
